Activin signaling regulates transcription of the FSHB gene
A FoxL in the Smad House: Activin Regulation of FSH. Djurdjica Coss, et al. Trends Endocrinol Metab. ;21(9):562-568. PMC2933269, F1

Activin signaling regulates transcription of the FSHβ gene. Activin signaling, via ActRIIA/B and ALK4/7 receptors, results in the phosphorylation of Smad2 and 3, which then dimerize with the common Smad4 and translocate into the nucleus of the cell. Activated Smad3, and potentially Smad2, regulate transcription of FSHβ and other specific target genes. The inhibitory Smad7 prevents the phosphorylation of Smad3. Activin signaling also results in activation of the p38 MAPK signaling pathway, potentially via TAK1, however, it is still unclear how p38 relays activin signaling to the FSHβ promoter.

Text mining of the figure suggests these Homo sapiens genes: SMAD3, SMAD4, SMAD7, FSHB
Text mining of the figure suggests these Mus musculus genes: Smad3, Smad4, Smad7, Fshb
